Reaction: S-adenosyl-L-homocysteine + 3-isopropylmalate-methyl-ester = S-adenosyl-L-methionine + (2R,3S)-3-isopropylmalate
Not balanced or not checked.
Compounds:
- S-adenosyl-L-homocysteine (MNXM1102167; chebi:57856), C14H20N6O5S, charge 0, SMILES NC1=NC=NC2=C1N=CN2[C@@H]1O[C@H](CSCC[C@H]([NH3+])C(=O)[O-])[C@@H](O)[C@H]1O
- 3-isopropylmalate-methyl-ester (MNXM1368171; seedM:cpd16875)
- S-adenosyl-L-methionine (MNXM1363767; chebi:59789), C15H23N6O5S, charge 1, SMILES C[S+](CC[C@H]([NH3+])C(=O)[O-])C[C@H]1O[C@@H](N2C=NC3=C2N=CN=C3N)[C@H](O)[C@@H]1O
- (2R,3S)-3-isopropylmalate (MNXM741109; chebi:35121), C7H10O5, charge -2, SMILES CC(C)[C@H](C(=O)[O-])[C@@H](O)C(=O)[O-]

The same reaction in each source database:
- ModelSEED: S-Adenosyl-L-methionine + 3-Isopropylmalate = S-Adenosyl-homocysteine + 3-isopropylmalate-methyl-ester

Names: 3-Isopropylmalate 3-methyltransferase; 3IPM3MT

Source identifiers: ModelSEED rxn13200
MetaNetX MNXR198584
